Pyridoxine-5'-phosphate oxidase (gene PNPO, UniProt Q5E9K3, BMDBP00214)

Organism: Bos taurus
Type: enzyme
EC: 1.4.3.5
General function: Coenzyme transport and metabolism
Specific function: Catalyzes the oxidation of either pyridoxine 5'-phosphate (PNP) or pyridoxamine 5'-phosphate (PMP) into pyridoxal 5'-phosphate (PLP).

Reactions
Pyridoxamine + Water + Oxygen => Pyridoxal + Ammonia + Hydrogen peroxide
Pyridoxine + Oxygen <= Pyridoxal + Hydrogen peroxide
Pyridoxamine 5'-phosphate + Water + Oxygen => Pyridoxal 5'-phosphate + Ammonia + Hydrogen peroxide
Pyridoxine 5'-phosphate + Oxygen <= Pyridoxal 5'-phosphate + Hydrogen peroxide

Pathways
Cofactor metabolism; Pyridoxal 5'-phosphate from pyridoxamine 5'-phosphate: step 1/1.; Pyridoxal 5'-phosphate from pyridoxine 5'-phosphate: step 1/1; Pyridoxal 5'-phosphate salvage; Vitamin B6 Metabolism (SMP0087240)

Associated metabolites
Pyridoxine 5'-phosphate; Pyridoxal 5'-phosphate; Pyridoxamine 5'-phosphate